A KEGG ortholog group

[Functional classification]
KEGG Orthology (KO) > Not Included in Pathway or Brite > Unclassified: signaling and cellular processes > Signaling proteins

The ortholog described above: transmembrane protein 106C
KEGG ortholog K25050
Symbol: TMEM106C

[Genes in model organisms]
Homo sapiens (human): TMEM106C
Mus musculus (house mouse): Tmem106c
Rattus norvegicus (rat): Tmem106c
Danio rerio (zebrafish): 141381073, tmem106c

[Cross-references]
TC: 9.B.23.1

[References]
Duan J et al. TMEM106C contributes to the malignant characteristics and poor prognosis of hepatocellular carcinoma. Aging (Albany NY) 13:5585-5606 (2021) PMID:33591950
